Category: T memory cells
Organism: Homo sapiens
Source: PanglaoDB, cell type

Members (61):
- ACP5, APBB1IP, ARHGAP15, ARHGAP45, ARHGEF1, BCL2, BIN2, CCR5, CCR6, CCR7, CD2, CD247, CD27, CD28, CD3D, CD3E, CD3G, CD4, CD69, CD7, CXCR6, CYTIP, DGKA, ENPP1, EPSTI1, GIMAP1, GIMAP4, GRAP2, ICOS, IKZF1, IL7R, ITGAE, ITGB5, ITGB7, KPNA4, LAT, LCK, LEF1, LTB, NKG7, P06339, P14429, PTPRC, PTPRCAP, Q99MI6, Q99N09, Q9Z0I6, RAPGEF6, RHOH, S100A8
- S100A9, SATB1, SELL, SEPTIN1, SKAP1, SP100, TBC1D10C, TCF7, TRAC, TRBC1, TRBC2